Biosynthesis of Triceptide (YhhB) note: structure show here was a trypsin digested fragment in Neisseria  lactamica  NCTC10618

Organism: Neisseria  lactamica  NCTC10618 (NCBI taxon 486)
Biosynthetic class: ribosomal, RiPP (RiPP type other; Triceptide family (Nat Prod Rep, https://doi.org/10.1039/D3NP00030C); precursor peptide yhhA, core MLNKNHSVDQKMPINHPLLSRLIKEVENEQKTAMMFKYDRTHNRHNRGQ)
Locus: NZ_UGRN01000001.1, positions 826896-828748. Evidence linking the locus to the compound: Heterologous expression [doi:10.1021/jacs.2c00521]
Annotation: completeness unknown, quality high, entry pending.

End product (mature natural products) is yet to be discovered

Compounds
- Triceptide (YhhB) note: structure show here was a trypsin digested fragment: class Macrocyclic; SMILES N[C@H](C(N([H])[C@H]1CC(O)=O)=O)CC2=CC=C(O)C(C(CCNC(N)=N)[C@@H](C(N[C@@H]([C@H](O)C)C(N[C@H](C(N([H])[C@H]3CC(N)=O)=O)CC4=CNC(C(CCNC(N)=N)[C@@H](C(N[C@H](C(N([H])[C@H]5CC(N)=O)=O)CC6=CNC(C(CCNC(N)=N)[C@@H](C(NCC(N[C@@H](CCC(N)=O)C(O)=O)=O)=O)N([H])C5=O)=N6)=O)N([H])C3=O)=N4)=O)=O)N([H])C1=O)=C2; structure evidence: NMR [doi:10.1021/jacs.2c00521]; MS/MS [doi:10.1021/jacs.2c00521]; Chemical derivatisation [doi:10.1021/jacs.2c00521]

Enzyme order: YhhA -> YhhB -> YhhC => Triceptide (YhhB), End product (mature natural products) is yet to be discovered [doi:10.1021/jacs.2c00521]

Genes, in cluster order
- yhhA (DX477_RS12100, WP_003713099.1): precursor. predicted role: biosynthetic; domains triceptide_precursor
- yhhB (DX477_RS04580, WP_013448981.1): cyclophane-forming radical SAM/SPASM peptide maturase YhhB. predicted role: biosynthetic; domains PF04055, Fer4_12, TIGR04085
- yhhC (DX477_RS04585, WP_003708570.1): cyclophane-containing peptide 2OG-Fe(II) oxygenase YhhC

References: doi:10.1021/jacs.2c00521